MNXR132275: subtilisin

Reaction: Benzyloxycarbonyl-Ala-Ala (MNXM163310) + Nle-p-nitroanilide (MNXM168706) = Benzyloxycarbonyl-Ala-Ala-Nle-p-nitroanilide (MNXM164581) + H2O (WATER)
Not balanced or not checked.
Compounds:
- Benzyloxycarbonyl-Ala-Ala (MNXM163310; sabiorkM:29242)
- Nle-p-nitroanilide (MNXM168706; sabiorkM:29248)
- Benzyloxycarbonyl-Ala-Ala-Nle-p-nitroanilide (MNXM164581; sabiorkM:29247)
- H2O (WATER; mnx:WATER), H2O, charge 0, SMILES [H]O[H]
EC numbers: 3.4.21.62 (subtilisin)

The same reaction in each source database:
- SABIO-RK 13724: H2O + Benzyloxycarbonyl-Ala-Ala-Nle-p-nitroanilide = Benzyloxycarbonyl-Ala-Ala + Nle-p-nitroanilide
